Participants:
- N(6),N(6)-dimethyl-AMP [N6,N6-dimethyl-AMP(2−)]: CHEBI:235457; formula C12H16N5O7P, charge -2; SMILES CN(C)c1ncnc2c1ncn2[C@@H]1O[C@H](COP(=O)([O-])[O-])[C@@H](O)[C@H]1O
- H2O [water]: CHEBI:15377; formula H2O, charge 0; SMILES O
- H(+) [hydron]: CHEBI:15378; formula H, charge 1; SMILES [H+]
- dimethylamine [dimethylaminium]: CHEBI:58040; formula C2H8N, charge 1; SMILES C[NH2+]C
- IMP [IMP(2−)]: CHEBI:58053; formula C10H11N4O8P, charge -2; SMILES O=c1[nH]cnc2c1ncn2[C@@H]1O[C@H](COP(=O)([O-])[O-])[C@@H](O)[C@H]1O
Reaction SMILES (left to right): CN(C)C1=NC=NC2=C1N=CN2[C@@H]1O[C@H](COP(=O)([O-])[O-])[C@@H](O)[C@H]1O.[H]O[H].[H+]>>C[NH2+]C.O=C1NC=NC2=C1N=CN2[C@@H]1O[C@H](COP(=O)([O-])[O-])[C@@H](O)[C@H]1O
Status: approved, chemically balanced.

Enzymes curated in Swiss-Prot (6 proteins, 6 organisms):
- Homo sapiens (Human): MAPDA, N6-Methyl-AMP deaminase (Q6DHV7; physiological direction left-to-right; experimental; PMID:40840445)
- Arabidopsis thaliana (Mouse-ear cress): MAPDA, N6-mAMP deaminase (Q8LPL7; physiological direction left-to-right; by similarity)
- Bos taurus (Bovine): MAPDA, N6-Methyl-AMP deaminase (Q0VC13; physiological direction left-to-right; by similarity)
- Danio rerio (Zebrafish) (Brachydanio rerio): mapda, N6-Methyl-AMP deaminase (Q4V9P6; physiological direction left-to-right; by similarity)
- Mus musculus (Mouse): Mapda, N6-Methyl-AMP deaminase (Q80SY6; physiological direction left-to-right; by similarity)
- Xenopus laevis (African clawed frog): mapda.L, N6-Methyl-AMP deaminase-L (Q4V831; physiological direction left-to-right; by similarity)

Literature: PMID:40840445

These participants make up RHEA:86223: N(6),N(6)-dimethyl-AMP + H2O + H(+) = dimethylamine + IMP
